RSM22 (SGD:S000001638)
Organism: Saccharomyces cerevisiae S288C
Type: Gene Ontology causal activity model

Annotated activities:
- RSM22 has 4 iron, 4 sulfur cluster binding [direct assay: PMID 40768618]
- RSM22 has mitochondrial small ribosomal subunit binding [direct assay: PMID 11278769]
- RSM22 acts causally upstream of or within mitochondrial small ribosomal subunit assembly [direct assay: PMID 36482135]
- RSM22 has tRNA methyltransferase activity [direct assay: PMID 34076597]
Other statements:
- RSM22 (located in mitochondrion) [high throughput direct assay: PMID 16823961]
- RSM22 (located in mitochondrion) [high throughput direct assay: PMID 24769239]